EC 4.1.1.39: ribulose-bisphosphate carboxylase (BRENDA) (part 8 of 12)
Reaction: 2 3-phospho-D-glycerate + 2 H+ = D-ribulose 1,5-bisphosphate + CO2 + H2O

Liu, C.; Hong, F.S.; Tao, Y.; Liu, T.; Xie, Y.N.; Xu, J.H.; Li, Z.R. The mechanism of the molecular interaction between cerium (III) and ribulose-1,5-bisphosphate carboxylase/oxygenase (Rubisco) (2011), Biol. Trace Elem. Res., 143, 1110-1120.
Organisms: Spinacia oleracea
Substrates and products: D-ribulose 1,5-bisphosphate + CO2 + H2O -> 3-phospho-D-glycerate
Metals and ions: Ce3+ (the carboxylase activity of Rubisco greatly increases under low concentrations of Ce3+)
Inhibitors (-): Ce3+ (the carboxylase activity of Rubisco decreased under high concentrations of Ce3+)
Names used: ribulose-1,5-bisphosphate carboxylase/oxygenase; Rubisco

Singh, J.; Tabita, F. Roles of RubisCO and the RubisCO-like protein in 5-methylthioadenosine metabolism in the nonsulfur purple bacterium Rhodospirillum rubrum (2010), J. Bacteriol., 192, 1324-1331.
Organisms: Rhodospirillum rubrum, Rhodospirillum rubrum Str-2
Substrates and products: 5-(methylsulfanyl)-2,3-dioxopentyl phosphate -> (1Z)-2-hydroxy-5-(methylsulfanyl)-3-oxopent-1-en-1-yl phosphate (the form II RubisCO enzyme from Rhodospirillum rubrum is also able to function as an enolase in vivo as part of an methionine salvage pathway, but only under anaerobic conditions) [Rhodospirillum rubrum, Rhodospirillum rubrum Str-2]; D-ribulose 1,5-bisphosphate + CO2 + H2O -> 3-phospho-D-glycerate [Rhodospirillum rubrum, Rhodospirillum rubrum Str-2]
Function: malfunction (the form II RubisCO disruption strain is able to grow using 5-methylthioadenosine as the sole sulfur source) [Rhodospirillum rubrum]; metabolism (RubisCO is the key enzyme of the Calvin-Benson-Bassham reductive pentose phosphate pathway) [Rhodospirillum rubrum]
Cloning: expressed in Escherichia coli BL21(DE3) cells [Rhodospirillum rubrum]
Names used: CbbM [Rhodospirillum rubrum]; Form II Rubisco [Rhodospirillum rubrum]; Ribulose 1,5-bisphosphate carboxylase/oxygenase [Rhodospirillum rubrum]; Rubisco [Rhodospirillum rubrum]

Genkov, T.; Meyer, M.; Griffiths, H.; Spreitzer, R.J. Functional hybrid Rubisco enzymes with plant small subunits and algal large subunits: engineered rbcS cDNA for expression in Chlamydomonas (2010), J. Biol. Chem., 285, 19833-19841.
Organisms: Arabidopsis thaliana, Chlamydomonas reinhardtii, Spinacia oleracea, Helianthus annuus
Protein: ecotype Columbia [Arabidopsis thaliana]; cultivar Sunspot [Helianthus annuus]
Substrates and products: D-ribulose 1,5-bisphosphate + CO2 + H2O -> 3-phospho-D-glycerate [Chlamydomonas reinhardtii, Spinacia oleracea, Arabidopsis thaliana, Helianthus annuus]
Cloning: the rbcS cDNA is expressed in Chlamydomonas reinhardtii rbcS deletion mutant T60-3 by fusing it to a Chlamydomonas rbcS transit peptide sequence engineered to contain rbcS introns [Chlamydomonas reinhardtii, Spinacia oleracea, Arabidopsis thaliana, Helianthus annuus]
Names used: ribulose-1,5-bisphosphate carboxylase/oxygenase [Chlamydomonas reinhardtii, Spinacia oleracea, Arabidopsis thaliana, Helianthus annuus]; Rubisco [Chlamydomonas reinhardtii, Spinacia oleracea, Arabidopsis thaliana, Helianthus annuus]

Nishitani, Y.; Yoshida, S.; Fujihashi, M.; Kitagawa, K.; Doi, T.; Atomi, H.; Imanaka, T.; Miki, K. Structure-based catalytic optimization of a type III Rubisco from a hyperthermophile (2010), J. Biol. Chem., 285, 39339-39347.
Organisms: Thermococcus kodakarensis
Protein: rbcL (O93627)
Substrates and products: D-ribulose 1,5-bisphosphate + CO2 + H2O -> 3-phospho-D-glycerate
Metals and ions: Mg2+ (the active site contains a Mg2+ ion)
Inhibitors (-): 2-carboxy-D-arabinitol 1,5-bisphosphate
KM: 0.06 mM for CO2 (wild type enzyme, in 100 mM Bicine-NaOH (pH 8.3) and 10 mM MgCl2, temperature not specified in the publication); 0.067 mM for CO2 (mutant enzyme V330T, in 100 mM Bicine-NaOH (pH 8.3) and 10 mM MgCl2, temperature not specified in the publication)
kcat: 0.31 s-1 for CO2 (wild type enzyme, in 100 mM Bicine-NaOH (pH 8.3) and 10 mM MgCl2, temperature not specified in the publication); 0.53 s-1 for CO2 (mutant enzyme V330T, in 100 mM Bicine-NaOH (pH 8.3) and 10 mM MgCl2, temperature not specified in the publication)
Variants: V330T (the mutant shows increased activity and reduced thermal stability compared to the wild type enzyme)
Subunits: x * 50000, estimated from amino acid sequence
Molecular weight: 50000 Da (x * 50000, estimated from amino acid sequence)
Thermal stability: 90-100 °C (the wild type enzyme shows half-lives of 220 min at 90°C and 48 min at 100°C)
Crystal structure: hanging drop vapor diffusion method, using 100 mM acetate buffer (pH 6.0), 80-100 mM CaCl2, 5-6% (w/v) polyethylene glycol 6,000, and 10% (v/v) 2-methylpentane-2,4-diol
Cloning: expressed in Escherichia coli BL21(DE3)CodonPlus RIL cells and Rosetta2(DE3)pLysS cells
Purification: anion exchange column chromatography and Superdex 200 gel filtration
Names used: ribulose-1,5-bisphosphate carboxylase/oxygenase; type III Rubisco

Marcus, Y.; Altman-Gueta, H.; Wolff, Y.; Gurevitz, M. Rubisco mutagenesis provides new insight into limitations on photosynthesis and growth in Synechocystis PCC6803 (2011), J. Exp. Bot., 62, 4173-4182.
Organisms: Synechocystis sp.
Substrates and products: D-ribulose 1,5-bisphosphate + CO2 + H2O -> 3-phospho-D-glycerate
Metals and ions: Mg2+ (the enzyme is activated for 30 min by 0.28 mM CO2 and 10 mM MgCl2 at 30°C)
Activators (+): phosphate (stimulates the activation of Rubisco, all three phosphate-binding sites are involved in stimulation of Rubisco activation)
Inhibitors (-): phosphate (inhibits the catalysis of Rubisco, only the 5P-site is involved in inhibition of catalysis)
Ki: 8.3 mM for phosphate (wild type enzyme, in 50 mM HEPES, pH 8.0, at 30°C); 8.35 mM for phosphate (mutant enzyme G404A, in 50 mM HEPES, pH 8.0, at 30°C); 9.02 mM for phosphate (mutant enzyme T65A, in 50 mM HEPES, pH 8.0, at 30°C)
KM: 0.0463 mM for D-ribulose 1,5-bisphosphate (mutant enzyme G404A, in 50 mM HEPES, pH 8.0, at 30°C); 0.0473 mM for D-ribulose 1,5-bisphosphate (mutant enzyme T65S, in 50 mM HEPES, pH 8.0, at 30°C); 0.146 mM for D-ribulose 1,5-bisphosphate (wild type enzyme, in 50 mM HEPES, pH 8.0, at 30°C); 0.193 mM for D-ribulose 1,5-bisphosphate (mutant enzyme T65A, in 50 mM HEPES, pH 8.0, at 30°C); 0.258 mM for CO2 (mutant enzyme T65S, in 50 mM HEPES, pH 8.0, at 30°C); 0.268 mM for CO2 (wild type enzyme, in 50 mM HEPES, pH 8.0, at 30°C); 0.283 mM for CO2 (mutant enzyme T65A, in 50 mM HEPES, pH 8.0, at 30°C); 0.296 mM for CO2 (mutant enzyme G404A, in 50 mM HEPES, pH 8.0, at 30°C)
kcat: 0.67 s-1 for D-ribulose 1,5-bisphosphate (mutant enzyme T65A, in 50 mM HEPES, pH 8.0, at 30°C); 1.2 s-1 for D-ribulose 1,5-bisphosphate (mutant enzyme G404A, in 50 mM HEPES, pH 8.0, at 30°C); 2.2 s-1 for D-ribulose 1,5-bisphosphate (mutant enzyme T65S, in 50 mM HEPES, pH 8.0, at 30°C); 14.28 s-1 for D-ribulose 1,5-bisphosphate (wild type enzyme, in 50 mM HEPES, pH 8.0, at 30°C)
Variants: G404A (while phosphate-stimulated Rubisco activation diminishes for the mutant, inhibition of catalysis by phosphate remains unchanged. The photosynthesis and growth rate under saturating irradiance and inorganic carbon concentration is not reduced, the mutant shows a marked reductions in kcat compared to the wild type enzyme); T65A (while phosphate-stimulated Rubisco activation diminishes for the mutant, inhibition of catalysis by phosphate remains unchanged. The photosynthesis and growth rate under saturating irradiance and inorganic carbon concentration is reduced 40-50%, the mutant shows a marked reductions in kcat compared to the wild type enzyme); T65S (while phosphate-stimulated Rubisco activation diminishes for the mutant, inhibition of catalysis by phosphate remains unchanged. The photosynthesis and growth rate under saturating irradiance and inorganic carbon concentration is reduced 40-50%, the mutant shows a marked reductions in kcat compared to the wild type enzyme)
Purification: partial purification by ammonium sulfate precipitation and Sephadex G-100 gel filtration
Names used: ribulose-1,5-bisphosphate carboxylase/oxygenase; Rubisco

Galmes, J.; Ribas-Carbo, M.; Medrano, H.; Flexas, J. Rubisco activity in Mediterranean species is regulated by the chloroplastic CO2 concentration under water stress (2011), J. Exp. Bot., 62, 653-665.
Organisms: Beta vulgaris subsp. maritima, Cistus albidus, Diplotaxis ibicensis, Hypericum balearicum, Limonium gibertii, Limonium magallufianum, Malva wigandii, Phlomis italica, Pistacia lentiscus
Protein: var. Marcosii [Beta vulgaris subsp. maritima]
Substrates and products: D-ribulose 1,5-bisphosphate + CO2 + H2O -> 3-phospho-D-glycerate [Diplotaxis ibicensis, Pistacia lentiscus, Hypericum balearicum, Limonium gibertii, Limonium magallufianum, Malva wigandii, Phlomis italica, Cistus albidus, Beta vulgaris subsp. maritima]
Expression: down-regulated (deactivation of Rubisco sites can be induced by low chloroplastic CO2 concentration, as a result of water stress) [Diplotaxis ibicensis, Pistacia lentiscus, Hypericum balearicum, Limonium gibertii, Limonium magallufianum, Malva wigandii, Phlomis italica, Cistus albidus, Beta vulgaris subsp. maritima]
Source tissue: leaf [Diplotaxis ibicensis, Pistacia lentiscus, Hypericum balearicum, Limonium gibertii, Limonium magallufianum, Malva wigandii, Phlomis italica, Cistus albidus, Beta vulgaris subsp. maritima]
Names used: ribulose-1,5-bisphosphate carboxylase/oxygenase [Diplotaxis ibicensis, Pistacia lentiscus, Hypericum balearicum, Limonium gibertii, Limonium magallufianum, Malva wigandii, Phlomis italica, Cistus albidus, Beta vulgaris subsp. maritima]; Rubisco [Diplotaxis ibicensis, Pistacia lentiscus, Hypericum balearicum, Limonium gibertii, Limonium magallufianum, Malva wigandii, Phlomis italica, Cistus albidus, Beta vulgaris subsp. maritima]

Carmo-Silva, A.E.; Barta, C.; Salvucci, M.E. Isolation of ribulose-1,5-bisphosphate carboxylase/oxygenase from leaves (2011), Methods Mol. Biol., 684, 339-347.
Organisms: Arabidopsis thaliana, Chlamydomonas sp., Nicotiana tabacum, Spinacia oleracea, Xanthium sp.
Source tissue: leaf [Spinacia oleracea, Nicotiana tabacum, Arabidopsis thaliana, Chlamydomonas sp., Xanthium sp.]
Purification: ammonium sulfate precipitation, rate zonal centrifugation using sucrose gradients or Sephacryl S-300 gel filtration (alternatively), and Q Sepharose column chromatography [Spinacia oleracea, Nicotiana tabacum, Arabidopsis thaliana, Chlamydomonas sp., Xanthium sp.]
Names used: ribulose-1,5-bisphosphate carboxylase/oxygenase [Spinacia oleracea, Nicotiana tabacum, Arabidopsis thaliana, Chlamydomonas sp., Xanthium sp.]; Rubisco [Spinacia oleracea, Nicotiana tabacum, Arabidopsis thaliana, Chlamydomonas sp., Xanthium sp.]

Kapralov, M.V.; Kubien, D.S.; Andersson, I.; Filatov, D.A. Changes in Rubisco kinetics during the evolution of C4 photosynthesis in Flaveria (Asteraceae) are associated with positive selection on genes encoding the enzyme (2011), Mol. Biol. Evol., 28, 1491-1503.
Organisms: Flaveria angustifolia, Flaveria anomala, Flaveria bidentis, Flaveria chlorifolia, Flaveria cronquistii, Flaveria floridana, Flaveria kochiana, Flaveria linearis, Flaveria palmeri, Flaveria pringlei, Flaveria ramosissima, Flaveria sonorensis, Flaveria trinervia, Flaveria vaginata
Substrates and products: D-ribulose 1,5-bisphosphate + CO2 + H2O -> 3-phospho-D-glycerate [Flaveria trinervia, Flaveria floridana, Flaveria cronquistii, Flaveria pringlei, Flaveria bidentis, Flaveria chlorifolia, Flaveria kochiana, Flaveria vaginata, Flaveria ramosissima, Flaveria angustifolia, Flaveria palmeri, Flaveria anomala, Flaveria linearis, Flaveria sonorensis]
Source tissue: leaf [Flaveria trinervia, Flaveria floridana, Flaveria cronquistii, Flaveria pringlei, Flaveria bidentis, Flaveria chlorifolia, Flaveria kochiana, Flaveria vaginata, Flaveria ramosissima, Flaveria angustifolia, Flaveria palmeri, Flaveria anomala, Flaveria linearis, Flaveria sonorensis]
Names used: ribulose-1,5-bisphosphate carboxylase/oxygenase [Flaveria trinervia, Flaveria floridana, Flaveria cronquistii, Flaveria pringlei, Flaveria bidentis, Flaveria chlorifolia, Flaveria kochiana, Flaveria vaginata, Flaveria ramosissima, Flaveria angustifolia, Flaveria palmeri, Flaveria anomala, Flaveria linearis, Flaveria sonorensis]; Rubisco [Flaveria trinervia, Flaveria floridana, Flaveria cronquistii, Flaveria pringlei, Flaveria bidentis, Flaveria chlorifolia, Flaveria kochiana, Flaveria vaginata, Flaveria ramosissima, Flaveria angustifolia, Flaveria palmeri, Flaveria anomala, Flaveria linearis, Flaveria sonorensis]; RuBP carboxylase/oxygenase [Flaveria trinervia, Flaveria floridana, Flaveria cronquistii, Flaveria pringlei, Flaveria bidentis, Flaveria chlorifolia, Flaveria kochiana, Flaveria vaginata, Flaveria ramosissima, Flaveria angustifolia, Flaveria palmeri, Flaveria anomala, Flaveria linearis, Flaveria sonorensis]

Espie, G.S.; Kimber, M.S. Carboxysomes: cyanobacterial RubisCO comes in small packages (2011), Photosynth. Res., 109, 7-20.
Organisms: Halothiobacillus neapolitanus, Prochlorococcus marinus, Prochlorococcus marinus MED4, Synechococcus sp., Synechococcus sp. PCC 7942, Synechocystis sp.
Natural substrates and products: D-ribulose 1,5-bisphosphate + CO2 + H2O -> 3-phospho-D-glycerate [Halothiobacillus neapolitanus, Synechococcus sp., Synechocystis sp., Prochlorococcus marinus, Synechococcus sp. PCC 7942, Prochlorococcus marinus MED4]
Activators (+): the carboxysome shell does not enhance RubisCO activity [Halothiobacillus neapolitanus, Synechococcus sp., Synechocystis sp., Prochlorococcus marinus]
Function: physiological function (RubisCO is not needed for correct a-carboxysome shell assembly) [Halothiobacillus neapolitanus, Synechococcus sp., Synechocystis sp., Prochlorococcus marinus]
Localisation: carboxysome [Halothiobacillus neapolitanus, Synechococcus sp., Synechocystis sp., Prochlorococcus marinus]
Names used: Ribulose 1,5-bisphosphate carboxylase/oxygenase [Halothiobacillus neapolitanus, Synechococcus sp., Synechocystis sp., Prochlorococcus marinus]; Rubisco [Halothiobacillus neapolitanus, Synechococcus sp., Synechocystis sp., Prochlorococcus marinus]

Suzuki, Y.; Kihara-Doi, T.; Kawazu, T.; Miyake, C.; Makino, A. Differences in Rubisco content and its synthesis in leaves at different positions in Eucalyptus globulus seedlings (2010), Plant Cell Environ., 33, 1314-1323.
Organisms: Eucalyptus globulus subsp. globulus
Protein: variant Tasmanian blue gum
Substrates and products: D-ribulose 1,5-bisphosphate + CO2 + H2O -> 3-phospho-D-glycerate
Expression: up-regulated (Rubisco concentration is slightly higher in the top leaves as leaf expansion progresses and is almost maximal in the uppermost fully expanded leaves. Rubisco synthesis is active only in the top leaves)
Source tissue: leaf; seedling
Names used: Ribulose 1,5-bisphosphate carboxylase/oxygenase; Rubisco

Perez, P.; Alonso, A.; Zita, G.; Morcuende, R.; Martinez-Carrasco, R. Down-regulation of Rubisco activity under combined increases of CO2 and temperature minimized by changes in Rubisco kcat in wheat (2011), Plant Growth Regul., 65, 439-447.
Organisms: Triticum aestivum
Protein: cultivar Alcala
Substrates and products: D-ribulose 1,5-bisphosphate + CO2 + H2O -> 3-phospho-D-glycerate
Expression: down-regulated (both elevated CO2 and above ambient temperatures have negative effects on Rubisco activity. The amount of Rubisco decreases with elevated CO2 and temperature); at elevated CO2, an increase in temperature does not decrease Rubisco activity in relation to ambient temperature; up-regulated (a high nitrogen supply increases the Rubisco amount and activity)
Source tissue: leaf
Names used: ribulose-1,5-bisphosphate carboxylase/oxygenase; Rubisco

Hirakawa, Y.; Ishida, K. Internal plastid-targeting signal found in a RubisCO small subunit protein of a chlorarachniophyte alga (2010), Plant J., 64, 402-410.
Organisms: Amorphochlora amoebiformis
Protein: RBCS (B3TFG8)
Substrates and products: D-ribulose 1,5-bisphosphate + CO2 + H2O -> 3-phospho-D-glycerate
Localisation: chloroplast (mature form); plastid (RbcS pre-protein)
Subunits: x * 46000, GFP-tagged enzyme, SDS-PAGE; x * 47200, GFP-tagged enzyme, calculated from sequence of cDNA
Molecular weight: 46000 Da (x * 46000, GFP-tagged enzyme, SDS-PAGE); 47200 Da (x * 47200, GFP-tagged enzyme, calculated from sequence of cDNA)
Names used: rbcS1 (RubisCO small subunit 1); Rubisco

Whitney, S.; Houtz, R.; Alonso, H. Advancing our understanding and capacity to engineer natures CO2-sequestering enzyme, Rubisco (2011), Plant Physiol., 155, 27-35.
Organisms: Pyrococcus horikoshii, Rhodospirillum rubrum, Spinacia oleracea, Thermococcus kodakarensis
Protein: rbcL (O58677) [Pyrococcus horikoshii]; cbbM (P04718) [Rhodospirillum rubrum]; RBCS1 (P00870), rbcL (P00875) (RBCS1 (P00870): ribulose 1,5-bisphosphate carboxylase small chain; rbcL (P00875): ribulose 1,5-bisphosphate carboxylase large chain) [Spinacia oleracea]; rbcL (O93627) [Thermococcus kodakarensis]
Substrates and products: D-ribulose 1,5-bisphosphate + CO2 + H2O -> 3-phospho-D-glycerate [Thermococcus kodakarensis, Spinacia oleracea, Rhodospirillum rubrum, Pyrococcus horikoshii]
Metals and ions: Mg2+ (contains Mg2+) [Thermococcus kodakarensis, Spinacia oleracea, Rhodospirillum rubrum, Pyrococcus horikoshii]
Function: physiological function (the catalytic incorporation of CO2 into D-ribulose 1,5-bisphosphate by Rubisco is the first step in the production of carbohydrates by plants, which are used to build biomass and produce energy during growth and development) [Thermococcus kodakarensis, Spinacia oleracea, Rhodospirillum rubrum, Pyrococcus horikoshii]
Localisation: chloroplast [Thermococcus kodakarensis, Spinacia oleracea, Rhodospirillum rubrum, Pyrococcus horikoshii]
Names used: Rubisco [Thermococcus kodakarensis, Spinacia oleracea, Rhodospirillum rubrum, Pyrococcus horikoshii]

Ishikawa, C.; Hatanaka, T.; Misoo, S.; Miyake, C.; Fukayama, H. Functional incorporation of Sorghum small subunit increases the catalytic turnover rate of Rubisco in transgenic rice (2011), Plant Physiol., 156, 1603-1611.
Organisms: Sorghum bicolor
Protein: variant Tentaka
Substrates and products: D-ribulose 1,5-bisphosphate + CO2 + H2O -> 3-phospho-D-glycerate
KM: 0.0217 mM for CO2 (recombinant enzyme expressed in Oryza sativa transgenic line SS10, in 100 mM Bicine-NaOH, 1 mM EDTA, 5 mM MgCl2, 2 mM NaH2PO4, 0.4% (w/v) bovine serum albumin, 5 mM dithiothreitol, 4 mM amino-n-caproic acid, and 0.8 mM benzamidine, pH 8.0, at 28°C); 0.0224 mM for CO2 (recombinant enzyme expressed in Oryza sativa transgenic line SS16, in 100 mM Bicine-NaOH, 1 mM EDTA, 5 mM MgCl2, 2 mM NaH2PO4, 0.4% (w/v) bovine serum albumin, 5 mM dithiothreitol, 4 mM amino-n-caproic acid, and 0.8 mM benzamidine, pH 8.0, at 28°C); 0.024 mM for CO2 (recombinant enzyme expressed in Oryza sativa transgenic line SS5, in 100 mM Bicine-NaOH, 1 mM EDTA, 5 mM MgCl2, 2 mM NaH2PO4, 0.4% (w/v) bovine serum albumin, 5 mM dithiothreitol, 4 mM amino-n-caproic acid, and 0.8 mM benzamidine, pH 8.0, at 28°C); 0.0415 mM for CO2 (wild type enzyme, in 100 mM Bicine-NaOH, 1 mM EDTA, 5 mM MgCl2, 2 mM NaH2PO4, 0.4% (w/v) bovine serum albumin, 5 mM dithiothreitol, 4 mM amino-n-caproic acid, and 0.8 mM benzamidine, pH 8.0, at 28°C)
kcat: 2.22 s-1 for CO2 (recombinant enzyme expressed in Oryza sativa transgenic line SS16, in 100 mM Bicine-NaOH, 1 mM EDTA, 5 mM MgCl2, 2 mM NaH2PO4, 0.4% (w/v) bovine serum albumin, 5 mM dithiothreitol, 4 mM amino-n-caproic acid, and 0.8 mM benzamidine, pH 8.0, at 28°C); 2.48 s-1 for CO2 (recombinant enzyme expressed in Oryza sativa transgenic line SS5, in 100 mM Bicine-NaOH, 1 mM EDTA, 5 mM MgCl2, 2 mM NaH2PO4, 0.4% (w/v) bovine serum albumin, 5 mM dithiothreitol, 4 mM amino-n-caproic acid, and 0.8 mM benzamidine, pH 8.0, at 28°C); 2.52 s-1 for CO2 (recombinant enzyme expressed in Oryza sativa transgenic line SS10, in 100 mM Bicine-NaOH, 1 mM EDTA, 5 mM MgCl2, 2 mM NaH2PO4, 0.4% (w/v) bovine serum albumin, 5 mM dithiothreitol, 4 mM amino-n-caproic acid, and 0.8 mM benzamidine, pH 8.0, at 28°C); 4.09 s-1 for CO2 (wild type enzyme, in 100 mM Bicine-NaOH, 1 mM EDTA, 5 mM MgCl2, 2 mM NaH2PO4, 0.4% (w/v) bovine serum albumin, 5 mM dithiothreitol, 4 mM amino-n-caproic acid, and 0.8 mM benzamidine, pH 8.0, at 28°C)
Expression: up-regulated (the overexpression of sorghum RbcS does not down-regulate the expression of RbcS gene family and stimulates the expression of RbcL in rice. In particular, the Rubisco content in SS5, a high expressing line, is 24% higher than that in nontransgenic rice)
Cloning: RbcS is expressed in Oryza sativa cultivar Nipponbare
Names used: rbcL (Rubisco large subunit); rbcS (Rubisco small subunit); Rubisco

Wang, C.; Fan, X.; Wang, G.; Niu, J.; Zhou, B. Differential expression of Rubisco in sporophytes and gametophytes of some marine macroalgae (2011), PLoS ONE, 6, e16351.
Organisms: Bangia fuscopurpurea, Neoporphyra haitanensis, Neopyropia yezoensis, Saccharina japonica
Substrates and products: D-ribulose 1,5-bisphosphate + CO2 + H2O -> 3-phospho-D-glycerate [Neopyropia yezoensis, Saccharina japonica, Neoporphyra haitanensis, Bangia fuscopurpurea]
Function: physiological function (Rubisco is a key enzyme of photosynthetic CO2 fixation) [Neopyropia yezoensis, Saccharina japonica, Neoporphyra haitanensis, Bangia fuscopurpurea]
Expression: up-regulated (both the Rubisco content and the initial carboxylase activity are notably higher in algal gametophytes than in the sporophytes) [Neopyropia yezoensis, Saccharina japonica, Neoporphyra haitanensis, Bangia fuscopurpurea]
Source tissue: gametophyte [Neopyropia yezoensis, Saccharina japonica, Neoporphyra haitanensis, Bangia fuscopurpurea]; sporophyte [Neopyropia yezoensis, Saccharina japonica, Neoporphyra haitanensis, Bangia fuscopurpurea]
Subunits: x * 55000, Rubisco large subunit, SDS-PAGE [Neopyropia yezoensis, Saccharina japonica, Neoporphyra haitanensis, Bangia fuscopurpurea]
Molecular weight: 55000 Da (x * 55000, Rubisco large subunit, SDS-PAGE) [Neopyropia yezoensis, Saccharina japonica, Neoporphyra haitanensis, Bangia fuscopurpurea]
Names used: rbcL (gene name of the Rubisco large subunit) [Neopyropia yezoensis, Saccharina japonica, Neoporphyra haitanensis, Bangia fuscopurpurea]; ribulose-1, 5-bisphosphate carboxylase/oxygenase [Neopyropia yezoensis, Saccharina japonica, Neoporphyra haitanensis, Bangia fuscopurpurea]; Rubisco [Neopyropia yezoensis, Saccharina japonica, Neoporphyra haitanensis, Bangia fuscopurpurea]

Gourion, B.; Delmotte, N.; Bonaldi, K.; Nouwen, N.; Vorholt, J.A.; Giraud, E. Bacterial RuBisCO is required for efficient Bradyrhizobium/Aeschynomene symbiosis (2011), PLoS ONE, 6, e21900.
Organisms: Bradyrhizobium sp., Bradyrhizobium sp. ORS278
Substrates and products: D-ribulose 1,5-bisphosphate + CO2 + H2O -> 3-phospho-D-glycerate [Bradyrhizobium sp., Bradyrhizobium sp. ORS278]
Function: malfunction (the cbbL1 mutant induces more nodules which are heterogenic in phenotype) [Bradyrhizobium sp.]; physiological function (only isozyme RubisCO 1 is required for efficient symbiotic nitrogen fixation in symbiosis with Aeschynomene indica, cbbL1 is not required for in vitro nitrogen fixation) [Bradyrhizobium sp.]
Expression: up-regulated (cbbL1 but not the paralogous cbbL2 is expressed during symbiosis with Aeschynomene indica) [Bradyrhizobium sp.]
Names used: CbbL1 protein [Bradyrhizobium sp.]; CbbL2 protein [Bradyrhizobium sp.]; RubisCO 1 (isozyme) [Bradyrhizobium sp.]; RuBisCO 2 (isozyme) [Bradyrhizobium sp.]

Lin, L.; Luo, Z.; Yan, F.; Lu, Y.; Zheng, H.; Chen, J. Interaction between potyvirus P3 and ribulose-1,5-bisphosphate carboxylase/oxygenase (RubisCO) of host plants (2011), Virus Genes, 43, 90-92.
Organisms: Allium cepa
Protein: A8DY18 (large subunit of RubisCO)
Substrates and products: D-ribulose 1,5-bisphosphate + CO2 + H2O -> 3-phospho-D-glycerate; the P3 proteins of Shallot yellow stripe virus, Onion yellow dwarf virus, Soybean mosaic virus Pinellia, and Turnip mosaic virus interact with the RubisCO RbcL and RbcS subunits
Names used: rbcL (large subunit of RubisCO); rbcS (small subunit of RubisCO); ribulose-1,5-bisphosphate carboxylase/oxygenase; Rubisco

Marin-Navarro, J.; Esquivel, M.; Moreno, J. Hydrogen production by Chlamydomonas reinhardtii revisited: Rubisco as a biotechnological target (2010), World J. Microbiol. Biotechnol., 26, 1785-1793.
Organisms: Chlamydomonas reinhardtii
Substrates and products: D-ribulose 1,5-bisphosphate + CO2 + H2O -> 3-phospho-D-glycerate; D-ribulose 1,5-bisphosphate + O2 -> 2-phosphoglycolate + 3-phospho-D-glycerate
Application: biotechnology (Rubisco appears as suitable objective for biotechnological optimization of hydrogen production because of its relevance controlling the hydrogenase main competitor electron sink (the Calvin-Benson cycle), as well as starch accumulation and photorespiratory oxygen consumption)
Names used: Ribulose 1,5-bisphosphate carboxylase/oxygenase; Rubisco

Finn, M.W.; Tabita, F.R. Synthesis of catalytically active form III ribulose 1,5-bisphosphate carboxylase/oxygenase in archaea (2003), J. Bacteriol., 185, 3049-3059.
Organisms: Archaeoglobus fulgidus, Methanocaldococcus jannaschii, Methanocaldococcus jannaschii DSM 2661, Methanosarcina acetivorans, Methanosarcina acetivorans DSM 2834
Protein: rbcL (O28635) [Archaeoglobus fulgidus]; rbcL (Q58632) [Methanocaldococcus jannaschii, Methanocaldococcus jannaschii DSM 2661]; rbcL (Q8THG2) [Methanosarcina acetivorans, Methanosarcina acetivorans DSM 2834]
Natural substrates and products: 2 3-phospho-D-glycerate + 2 H+ -> D-ribulose 1,5-bisphosphate + CO2 + H2O (the enzyme catalyzes the biological reduction and assimilation of carbon dioxide gas to organic carbon) [Methanocaldococcus jannaschii, Archaeoglobus fulgidus, Methanosarcina acetivorans, Methanocaldococcus jannaschii DSM 2661, Methanosarcina acetivorans DSM 2834]
Substrates and products: 2 3-phospho-D-glycerate + 2 H+ -> D-ribulose 1,5-bisphosphate + CO2 + H2O [Methanocaldococcus jannaschii, Archaeoglobus fulgidus, Methanosarcina acetivorans, Methanocaldococcus jannaschii DSM 2661, Methanosarcina acetivorans DSM 2834]
Subunits: dimer [Methanocaldococcus jannaschii, Archaeoglobus fulgidus, Methanosarcina acetivorans]
Molecular weight: 95000 Da (gel filtration) [Methanocaldococcus jannaschii]
Temperature optimum: 37-90 °C [Methanosarcina acetivorans]; 85 °C [Methanocaldococcus jannaschii]
Temperature range: no activity at room temperature, activity barely detectable at 65°C [Methanocaldococcus jannaschii]; 37-90 °C [Archaeoglobus fulgidus]
Cloning: expression in Escherichia coli [Methanocaldococcus jannaschii, Archaeoglobus fulgidus, Methanosarcina acetivorans]
Names used: AF_1638 [Archaeoglobus fulgidus]; rbcL [Methanocaldococcus jannaschii, Archaeoglobus fulgidus, Methanosarcina acetivorans]; ribulose 1,5 bisphosphate carboxylase/oxygenase [Methanocaldococcus jannaschii, Archaeoglobus fulgidus, Methanosarcina acetivorans]; Rubisco [Methanocaldococcus jannaschii, Archaeoglobus fulgidus, Methanosarcina acetivorans]

Loewen, P.C.; Didychuk, A.L.; Switala, J.; Perez-Luque, R.; Fita, I.; Loewen, M.C. Structure of Pisum sativum Rubisco with bound ribulose 1,5-bisphosphate (2013), Acta Crystallogr. Sect. F, 69, 10-14.
Organisms: Pisum sativum
Protein: rbcL (P04717), RBCS.3A (P07689) (large and small subunit)
Natural substrates and products: D-ribulose 1,5-bisphosphate + CO2 + H2O -> 3-phospho-D-glycerate + H+
Localisation: chloroplast
Crystal structure: hanging drop vapor diffusion method, with substrate ribulose 1,5-bisphosphate, using 10-12% (w/v) polyethylene glycol 6000 in 100 mM HEPES pH 7.0
Purification: streptomycin and ammonium sulfate precipitations
Names used: ribulose-1,5-bisphosphate carboxylase/oxygenase; Rubisco

Pinto, T.S.; Malcata, F.X.; Arrabaca, J.D.; Silva, J.M.; Spreitzer, R.J.; Esquivel, M.G. Rubisco mutants of Chlamydomonas reinhardtii enhance photosynthetic hydrogen production (2013), Appl. Microbiol. Biotechnol., 97, 5635-5643.
Organisms: Chlamydomonas reinhardtii
Natural substrates and products: D-ribulose 1,5-bisphosphate + CO2 + H2O -> 3-phospho-D-glycerate + H+
Variants: Y67A (the mutant accounts for 10-15fold higher hydrogen production than the wild type enzyme); Y68A (the mutant accounts for higher hydrogen production than the wild type enzyme); Y72A (the mutant accounts for higher hydrogen production than the wild type enzyme)
Names used: Rubisco

Bhardwaj, U.; Bhardwaj, A.; Kumar, R.; Leelavathi, S.; Reddy, V.S.; Mazumdar-Leighton, S. Revisiting rubisco as a protein substrate for insect midgut proteases (2014), Arch. Insect Biochem. Physiol., 85, 13-35.
Organisms: Antheraea assamensis, Helicoverpa armigera, Pieris brassicae, Brassica oleracea, Litsea monopetala, Machilus bombycina, Nicotiana tabacum
Protein: A8D0J3 (Brassica oleracea variant botrytis) [Brassica oleracea]; A8D0I8 [Litsea monopetala]; A8D0I2 [Machilus bombycina]; cultivar Petit Havana [Nicotiana tabacum]
Natural substrates and products: 3-phospho-D-glycerate + H+ -> D-ribulose 1,5-bisphosphate + CO2 + H2O [Nicotiana tabacum, Helicoverpa armigera, Pieris brassicae, Antheraea assamensis, Litsea monopetala, Machilus bombycina, Brassica oleracea]
Localisation: chloroplast stroma [Nicotiana tabacum, Litsea monopetala, Machilus bombycina, Brassica oleracea]; stroma [Helicoverpa armigera, Pieris brassicae, Antheraea assamensis]
Source tissue: midgut [Helicoverpa armigera, Pieris brassicae, Antheraea assamensis]
Cloning: expressed in Escherichia coli Rosetta (DE3) cells [Nicotiana tabacum, Helicoverpa armigera, Pieris brassicae, Antheraea assamensis, Litsea monopetala, Machilus bombycina, Brassica oleracea]
Purification: Q sepharose column chromatography [Nicotiana tabacum, Helicoverpa armigera, Pieris brassicae, Antheraea assamensis, Litsea monopetala, Machilus bombycina, Brassica oleracea]
Names used: rbcL [Nicotiana tabacum, Helicoverpa armigera, Pieris brassicae, Antheraea assamensis, Litsea monopetala, Machilus bombycina, Brassica oleracea]; ribulose 1, 5-bisphosphate carboxylase/oxygenase [Helicoverpa armigera, Pieris brassicae, Antheraea assamensis, Machilus bombycina, Brassica oleracea]; Ribulose 1,5-bisphosphate carboxylase/oxygenase [Nicotiana tabacum, Litsea monopetala]; Rubisco [Nicotiana tabacum, Helicoverpa armigera, Pieris brassicae, Antheraea assamensis, Litsea monopetala, Machilus bombycina, Brassica oleracea]

van Lun, M.; Hub, J.S.; van der Spoel, D.; Andersson, I. CO2 and O2 distribution in Rubisco suggests the small subunit functions as a CO2 reservoir (2014), J. Am. Chem. Soc., 136, 3165-3171.
Organisms: Spinacia oleracea
Protein: RBCS1 (P00870) (small subunit)
Natural substrates and products: D-ribulose 1,5-bisphosphate + CO2 + H2O -> 3-phospho-D-glycerate + H+
Function: metabolism (the small subunit may function as a reservoir for CO2 storage)
Names used: ribulose-1,5-bisphosphate carboxylase/oxygenase; Rubisco

Parry, M.A.; Andralojc, P.J.; Scales, J.C.; Salvucci, M.E.; Carmo-Silva, A.E.; Alonso, H.; Whitney, S.M. Rubisco activity and regulation as targets for crop improvement (2013), J. Exp. Bot., 64, 717-730.
Organisms: Camelina sativa, Gossypium hirsutum, Nicotiana tabacum
Protein: cultivar Robinson [Camelina sativa]; cultivar Coker 100A [Gossypium hirsutum]
Natural substrates and products: D-ribulose 1,5-bisphosphate + CO2 + H2O -> 3-phospho-D-glycerate + H+ [Nicotiana tabacum, Gossypium hirsutum, Camelina sativa]
Activators (+): Rubisco activase (Rubisco activase is an AAA+ ATPase, which uses the energy from the hydrolysis of ATP to power the remodelling reaction and thereby facilitates the release of the tightly binding sugar phosphate) [Nicotiana tabacum, Gossypium hirsutum, Camelina sativa]
Inhibitors (-): 2-carboxy-D-arabinitol 1-phosphate [Camelina sativa, Gossypium hirsutum, Nicotiana tabacum]
Localisation: chloroplast [Nicotiana tabacum, Gossypium hirsutum, Camelina sativa]; plastid [Nicotiana tabacum, Gossypium hirsutum, Camelina sativa]
Source tissue: leaf [Nicotiana tabacum, Gossypium hirsutum, Camelina sativa]
Names used: ribulose-1,5-bisphosphate carboxylase/oxygenase [Nicotiana tabacum, Gossypium hirsutum, Camelina sativa]; Rubisco [Nicotiana tabacum, Gossypium hirsutum, Camelina sativa]